Superoxide generation, increased leads to Increase, Oxidative Stress
Key event relationship 3273, AOP-Wiki
Upstream event: Superoxide generation, increased
Downstream event: Increase, Oxidative Stress

Taxa (evidence): mammals (high)
Life stages: Adult (high)
Sex: Unspecific (high)

Part of:
- Succinate dehydrogenase inhibition leading to increased insulin resistance through reduction in circulating thyroxine (AOP 457)

Description:
Superoxide, a reactive oxygen radical is produced by one-electron reduction of molecular oxygen by multiple intracellular enzymes. Under normal physiological conditions, superoxide generation and breakdown are held in balance by the enzymatic and non-enzymatic components of the cell, including superoxide dismutase, with the result that dangerous levels of superoxide are not produced; under conditions in which superoxide production exceeds the ability of the cell to catabolise it, reactive oxygen molecules can accumulate, resulting in oxidative damage to cell components, a condition known as oxidative stress.

Evidence collection:
The following pubmed search was performed on 30/05/2023:
"superoxide"[Title] and "oxidative stress"[Title] AND mitochondri*[Title]
which generated 37 hits. The abstracts were read to identify articles that appeared relevant to the development of this KER, resulting in 12 being selected for study.

Weight of evidence:
This KER is supported both by its biological plausibility and by empirical data.

Biological plausibility:
Superoxide (O2-.) is produced by one-electron reduction of molecular oxygen (O2) by multiple intracellular enzymes, including xanthine oxidase, nitric oxide synthase, aldehyde oxidase, NADPH oxidases, fumarase, and complexes within the mitochondrial electron transport chain, the latter source being quantitatively the most important in most tissues. Superoxide dismutase isozymes in the mitochondria, cytoplasm and extracellular fluid catalyse the disproportionation of superoxide to molecular oxygen and hydrogen peroxide (H2O2):
2O2-. + 2H+ -> H2O2 + O2
Hydogen peroxide can be catabolised by catalase or glutathione peroxidase, reducing the risk of reactions involving the peroxide ion (O22-).
Superoxide can also generate the highly reactive hydroxyl radical (HO.) by Fe2+-catalysed reaction with hydrogen peroxide:
O2-. + H2O2 -> HO. + O2
and peroxynitrite (ONOO.), a strong oxidant, by reaction with nitric oxide (NO.):
O2-. + NO. -> ONOO.
Under normal physiological conditions, superoxide generation and breakdown are held in balance by the enzymatic and non-enzymatic (such as glutathione) components of the cell's antioxidant capability. Under conditions, however, in which superoxide production exceeds the ability of the cell to catabolise it, reactive oxygen molecules can accumulate with detrimental impact on the cell components, a condition known as oxidative stress. See Indo et al (2015) for a review.

Empirical evidence:
- Treatment with 25-250ug/mL calcium oxalate monohydrate increased the rate of superoxide generation from mitochondria of permeabilised renal epithelial cells (LLC-PK1 and MDCK), and led to a decrease in both total and reduced glutathione content (Khand et al, 2001).
-
sod2-/- (mitochondrial SOD) mice treated with antioxidants EUK-8, EUK134 and EU-189 show reduced lethal and neurodegenerative effects of excess superoxide generation (Hinderfield et al, 2004).
-
Overexpression of MnSOD in diabetic mice prevented: (i) the diabetes-induced decreases in retinal glutathione concentration and total antioxidant capacity, and (ii) the diabetes-induced increases in the levels of 8-hydroxy 2'-deoxyguanosine and nitrotyrosine, all markers of oxidative stress (Kowluru et al, 2006).
Further evidence is cited in Indo et al (2015).

Quantitative understanding:
The quantiative understanding of this KER is low

References:
Hinderfield, D. et al (2004), "Endogenous mitochondrial oxidative stress: neurodegeneration, proteomic analysis, specific respiratory chain defects, and efficacious antioxidant therapy in superoxide dismutase 2 null mice", Journal of Neurochemistry, Vol 88, pp 657-67.
Indo, H.P. et al (2015), "A mitochondrial superoxide theory for oxidative stress diseases and aging", Journal of Clinical Biochemistry and Nutrition", Vol 56, pp 1-7.
Khand, F.D. et al (2002), "Mitochondrial superoxide production during oxalate-mediated oxidative stress in renal epithelial cells", Free Radicals in Biology and Medicine, Vol 32, pp 1339-50.
Kowrulu, R.A. et al (2006), "Overexpression of mitochondrial superoxide dismutase in mice prevents the retina from diabetes-induced oxidative stress", Free Radicals in Biology and Medicine, Vol 41, pp 1191-6.